A drug

## Properties
* Formula: C22H19N3O4
* Exact mass: 389.1376
* Mol weight: 389.40

## Efficacy
* Antihypertensive, Impotence therapy, Phosphodiesterase V inhibitor

## Diseases
* Pulmonary arterial hypertension

## Targets
* PDE5

## Pathways of the targets
* Purine metabolism (hsa00230)

## Metabolism
* Enzyme: CYP3A4

## Class
* Cardiovascular agent
* DG01509  Phosphodiesterase V inhibitor
* Metabolizing enzyme substrate
* DG01633  CYP3A/CYP3A4 substrate
* DG02913  CYP3A4 substrate

Name of this drug: Tadalafil (JAN/USP/INN)
KEGG drug D02008
Also called: Adcirca (TN); Cialis (TN); Zalutia (TN)

## Products
* ALYQ (Teva Pharmaceuticals), N/A (Bostal LLC), TADALAFIL (A-S Medication Solutions), TADALAFIL (A-S Medication Solutions), TADALAFIL (A-S Medication Solutions), TADALAFIL (A-S Medication Solutions), TADALAFIL (A-S Medication Solutions), TADALAFIL (A-S Medication Solutions), TADALAFIL (A-S Medication Solutions), TADALAFIL (A-S Medication Solutions), TADALAFIL (ANI Pharmaceuticals), TADALAFIL (Accord Healthcare), TADALAFIL (Advanced Rx of Tennessee), TADALAFIL (Ajanta Pharma USA), TADALAFIL (Ajanta Pharma USA), TADALAFIL (Alembic Pharmaceuticals Limited), TADALAFIL (Alembic Pharmaceuticals), TADALAFIL (Amneal Pharmaceuticals NY LLC), TADALAFIL (Amneal Pharmaceuticals NY LLC), TADALAFIL (Aphena Pharma Solutions - Tennessee), TADALAFIL (Aphena Pharma Solutions - Tennessee), TADALAFIL (Aphena Pharma Solutions - Tennessee), TADALAFIL (Aphena Pharma Solutions - Tennessee), TADALAFIL (Aphena Pharma Solutions - Tennessee), TADALAFIL (Aphena Pharma Solutions - Tennessee), TADALAFIL (Aphena Pharma Solutions - Tennessee), TADALAFIL (Aphena Pharma Solutions - Tennessee), TADALAFIL (Asclemed USA), TADALAFIL (Asclemed USA), TADALAFIL (Asclemed USA), TADALAFIL (Asclemed USA), TADALAFIL (Asclemed USA), TADALAFIL (Asclemed USA), TADALAFIL (Aurobindo Pharma Limited), TADALAFIL (Aurobindo Pharma Limited), TADALAFIL (AvKARE), TADALAFIL (AvKARE), TADALAFIL (Bryant Ranch Prepack), TADALAFIL (Bryant Ranch Prepack), TADALAFIL (Bryant Ranch Prepack), TADALAFIL (Bryant Ranch Prepack), TADALAFIL (Bryant Ranch Prepack), TADALAFIL (Bryant Ranch Prepack), TADALAFIL (Bryant Ranch Prepack), TADALAFIL (Bryant Ranch Prepack), TADALAFIL (Bryant Ranch Prepack), TADALAFIL (Bryant Ranch Prepack), TADALAFIL (Bryant Ranch Prepack), TADALAFIL (Bryant Ranch Prepack), TADALAFIL (Bryant Ranch Prepack), TADALAFIL (Bryant Ranch Prepack), TADALAFIL (Burel Pharmaceuticals), TADALAFIL (Camber Pharmaceuticals), TADALAFIL (Camber Pharmaceuticals), TADALAFIL (Cipla USA), TADALAFIL (Dr.Reddys Laboratories), TADALAFIL (Dr.Reddys Laboratories), TADALAFIL (FOURRTS (INDIA) LABORATORIES PRIVATE LIMITED), TADALAFIL (HEC Pharm USA), TADALAFIL (Lupin Pharmaceuticals), TADALAFIL (Macleods Pharmaceuticals Limited), TADALAFIL (Macleods Pharmaceuticals Limited), TADALAFIL (NIVAGEN PHARMACEUTICALS), TADALAFIL (NorthStar RxLLC), TADALAFIL (Northwind Health Company), TADALAFIL (Northwind Health Company), TADALAFIL (Northwind Health Company), TADALAFIL (Northwind Health Company), TADALAFIL (NuCare Pharmaceutical), TADALAFIL (NuCare Pharmaceuticals), TADALAFIL (NuCare Pharmaceuticals), TADALAFIL (NuCare Pharmaceuticals), TADALAFIL (NuCare Pharmaceuticals), TADALAFIL (NuCare Pharmaceuticals), TADALAFIL (NuCare Pharmaceuticals), TADALAFIL (NuCare Pharmaceuticals), TADALAFIL (NuCare Pharmaceuticals), TADALAFIL (NuCare Pharmaceuticals), TADALAFIL (NuCare Pharmaceuticals), TADALAFIL (NuCare Pharmaceuticals), TADALAFIL (NuCare Pharmaceuticals), TADALAFIL (NuCare Pharmaceuticals), TADALAFIL (NuCare Pharmaceuticals), TADALAFIL (NuCare Pharmaceuticals), TADALAFIL (PD-RX Pharmaceuticals), TADALAFIL (PD-Rx Pharmaceuticals), TADALAFIL (PD-Rx Pharmaceuticals), TADALAFIL (PD-Rx Pharmaceuticals), TADALAFIL (PD-Rx Pharmaceuticals), TADALAFIL (PD-Rx Pharmaceuticals), TADALAFIL (PD-Rx Pharmaceuticals), TADALAFIL (Preferred Pharmaceuticals), TADALAFIL (Preferred Pharmaceuticals), TADALAFIL (Preferred Pharmaceuticals), TADALAFIL (Preferred Pharmaceuticals), TADALAFIL (Preferred Pharmaceuticals), TADALAFIL (Preferred Pharmaceuticals), TADALAFIL (Preferred Pharmaceuticals), TADALAFIL (Proficient Rx LP), TADALAFIL (Proficient Rx LP), TADALAFIL (Proficient Rx LP), TADALAFIL (Proficient Rx LP), TADALAFIL (Proficient Rx LP), TADALAFIL (Proficient Rx LP), TADALAFIL (Proficient Rx LP), TADALAFIL (Proficient Rx LP), TADALAFIL (Proficient Rx LP), TADALAFIL (Proficient Rx LP), TADALAFIL (Proficient Rx LP), TADALAFIL (Qilu Pharmaceutical), TADALAFIL (Quallent Pharmaceuticals Health LLC), TADALAFIL (Quallent Pharmaceuticals Health LLC), TADALAFIL (REMEDYREPACK), TADALAFIL (REMEDYREPACK), TADALAFIL (REMEDYREPACK), TADALAFIL (REMEDYREPACK), TADALAFIL (REMEDYREPACK), TADALAFIL (REMEDYREPACK), TADALAFIL (Redpharm Drug), TADALAFIL (Solco Healthcare US), TADALAFIL (Solco Healthcare US), TADALAFIL (Solco Healthcare US), TADALAFIL (Sun Pharmaceutical Industries), TADALAFIL (Teva Pharmaceuticals), TADALAFIL (Torrent Pharmaceuticals Limited), TADALAFIL (Torrent Pharmaceuticals Limited), TADALAFIL (Umedica Laboratories USA), TADALAFIL (Unichem Pharmaceuticals (USA)), TADALAFIL (Upsher-Smith Laboratories), TADALAFIL (VKT Pharma Private Limited), TADALAFIL (XLCare Pharmaceuticals), TADALAFIL (Zydus Lifesciences Limited), TADALAFIL (Zydus Pharmaceuticals USA), TADALAFIL (direct rx)

## Classification
* Anatomical Therapeutic Chemical (ATC) classification > G GENITO URINARY SYSTEM AND SEX HORMONES > G04 UROLOGICALS > G04B UROLOGICALS > G04BE Drugs used in erectile dysfunction > G04BE08 Tadalafil
* USP drug classification > Genitourinary Agents > Benign Prostatic Hypertrophy Agents > Tadalafil
* USP drug classification > Respiratory Tract/Pulmonary Agents > Pulmonary Antihypertensives > Phosphodiesterase-5 (PDE5) Inhibitors > Tadalafil
* USP drug classification > Sexual Disorder Agents > Sexual Disorder Agents (Male) > Tadalafil
* Therapeutic category of drugs in Japan > 2  Agents affecting individual organs > 21  Cardiovascular agents > 219  Miscellaneous > 2190  Miscellaneous
* Therapeutic category of drugs in Japan > 2  Agents affecting individual organs > 25  Urogenital and anal organ agents > 259  Miscellaneous > 2590  Miscellaneous
* Risk category of Japanese OTC drugs > Drugs requiring guidance > New approved switch OTC drugs > Tadalafil
* Drug groups > Cardiovascular agent > DG01509  Phosphodiesterase V inhibitor
* Drug groups > Metabolizing enzyme substrate > DG01633  CYP3A/CYP3A4 substrate > DG02913  CYP3A4 substrate
* Target-based classification of drugs > Enzymes > Hydrolases (EC3) > Phosphodiesterases > PDE5
* New drug approvals in the USA [br08319.html] > New molecular entities and new therapeutic biological products
* New drug approvals in Europe [br08329.html] > European public assessment reports (EPAR) authorised medicine
* New drug approvals in Japan [br08318.html] > Drugs with new active ingredients
* New drug approvals in the USA, Europe and Japan [br08328.html] > Approval dates by FDA, EMA and PMDA
* Drug metabolizing enzymes and transporters [br08309.html] > Drug metabolizing enzymes

## Comment
* Treatment of male erectile and female sexual dysfunction
* Therapeutic category: 2190 2590
* ATC code: G04BE08
* Product: D02008<JP/US>
* Product (mixture): D12963<JP/US>

## Cross-references
* CAS: 171596-29-5
* PubChem: 7849070
* ChEBI: 71940
* PDB-CCD: CIA[PDBj]
* LigandBox: D02008
* J-GLOBAL: J1.662.659G
